Text mining of the figure suggests these Homo sapiens genes: MYD88, IRAK4, TRAF6, ZEB2, EPHA2, NLRP3, MIR920
Text mining of the figure suggests these Mus musculus genes: nd, Myd88, Irak4, Traf6, Zeb2, Epha2, Msu, Nlrp3

Caption: Molecular mechanisms of miRNA in gout. (A) miR-146a downregulates the levels of IL-1β, IL-6, TNF-α, and the NLRP3 inflammasome through the TLR/NF-κB signaling pathway. (B) miR-302b can negatively regulate the transcription and maturation of IL-1β by targeting IRAK4 and EphA2. (C) miR-142-3p can target and negatively regulate ZEB2, regulate NF-κB signaling, and lead to increased expression of IL-1β, IL-6, and TNF-α. (D) circular RNA circHIPK3 can act as a molecular sponge to bind miR-192, regulate the expression of TLR4. (E) miR-223-3p and miR-22-3p can directly inhibit the expression of NLRP3 to reduce the release of IL-1β. (F) lncRNA MALAT1 can reduce the inflammatory response through the miR-876-5p/NLRP3 pathway. (G) miR-221-5p, miR-488 and miR-920 can interact with the 3′ UTR of IL-1β and can target and inhibit IL-1β. MiRNA, microRNA; IL-1β, interleukin-1β; IL-6, interleukin-6; TNF-α, tumor necrosis factor-α; NLRP3, NOD-like receptor family, pyrin domain-containing 3; TLR, Toll-like receptor; NF-κB, nuclear factor-κB; IRAK4, IL-1 receptor-associated kinase 4; EphA2: Ephrin type-A receptor 2; ZEB2, zinc finger E-box binding homeobox 2; lncRNA, long noncoding RNA; MALAT1, metastasis-associated lung adenocarcinoma transcript 1.
Paper: Research progress on microRNA in gout. Jing Xie, et al. Front Pharmacol. 2022;13:981799. PMC9631428, F1
Pathway figure: Research progress on microRNA in gout
